Proposed metabolic pathway of TCS and its metabolites
Simple method to detect triclofos and its metabolites in plasma of children by combined use of liquid chromatography tandem-mass spectrometry and gas chromatography-mass spectrometry. Hirotaka Sato, et al. Sci Rep. 2019;9:9294. PMC6594997, F1

Proposed metabolic pathway of TCS and its metabolites. TCS is hydrolyzed rapidly into TCEOH and monosodium phosphate in vivo. The conversion of TCEOH to CH is reversible. The half-life of CH is 0.13 hours in the serum (Merdink et al.; Bronley-DeLancey et al.; Stenner et al.; Henderson et al.; Green and Prout Hembert et al., 1994). TCS: triclofos sodium, TCEOH: trichloroethanol, CH: chloral hydrate, TCA: trichloroacetic acid.
